partial TCA cycle (obligate autotrophs)

Organisms with evidence: Acidithiobacillus thiooxidans, Cyanobium gracile PCC 6307, Geminocystis herdmanii PCC 6308, Thiobacillus thioparus
Source: MetaCyc
The source copy stores no step order; order and directions below are inferred from shared metabolites.

Identifier: PWY-5913
Synonyms: TCA cycle VI (obligate autotrophs)
Pathway class: TCA cycle
Linked pathways: L-aspartate -> L-methionine Biosynthesis -> L-lysine Biosynthesis -> L-threonine Biosynthesis -> L-isoleucine Biosynthesis; L-glutamate -> L-arginine Biosynthesis -> L-proline Biosynthesis; acetyl-CoA -> pyruvate decarboxylation to acetyl CoA I
Expected taxonomic range: Synechococcales; Chroococcales; Pseudomonadota
Key reactions: phosphoenolpyruvate carboxylase
References: PMID 3332993, 16746397, 16746585, 16747930, 3333001, 4963789, 6378912

Summary:
General Background

The TCA pathway is a catabolic pathway of aerobic respiration that generates both energy and reducing power. In addition, it is also the first step in generating precursors for biosynthesis. The pathway is very common, and a variation of it exists in practically all aerobic living organisms [PMID 16746397, 16746585, 16747930].

The input to the cycle is acetyl-CoA, an activated form of acetate that is generated by the degradation of carbohydrates, fats and proteins. A common source of acetyl-coA is pyruvate, which is generated by glycolysis and converted to acetyl-CoA by the pyruvate dehydrogenase complex.

In every turn the TCA cycle converts one molecule of acetyl-CoA into two CO2 molecules, reduces a total of four molecules of either NAD+, NADP+, or quinone to NADH, NADPH and quinol, respectively, and phosphorylates one molecule of GDP to GTP.

The reduced molecules of NADH/NADPH/quinol that are formed by the TCA cycle serve as electron donors for oxidative phosphorylation (see for example aerobic respiration I (cytochrome c)). In that process the electrons flow to a terminal acceptor, powering on their way proton pumps that transport protons across the cytoplasmic or mitochondrial membranes, generating a proton motive force (PMF). As the protons return to their original location, they power ATPase enzymes that phosphorylate ADP molecules to ATP. The total energy gained from the complete breakdown of one molecule of glucose by glycolysis, the TCA cycle, and oxidative phosphorylation equals about 30 ATP molecules in eukaryotes.

The name of the TCA (short for tricarboxylic acid) cycle is derived from the fact that the first step in the pathway is attachment of acetyl-coA to citrate, an acid with three carboxylate groups. The pathway is also known as the citric acid cycle, and as the Szent-Gyorgyi-Krebs cycle (or just the Krebs cycle), named after the scientists who described it.

Some organisms possess a truncated version of the TCA cycle, known as the glyoxylate cycle, that converts acetyl-CoA to biosynthetic intermediates without the loss of CO2 [PMID 6378912, 3333001, 3332993].

About This Pathway

In obligate autotrophs exogenously furnished organic compounds make a very small contribution to cellular carbon [PMID 4963789]. In a study conducted with obligate autotrophic Thiobacillus strains, as well as several species of Cyanobacteria, acetate, which was the most readily incorporated compound of those studied, contributed only about 10% of newly synthesized cellular carbon.

The carbon from pyruvate, acetate, and glutamate provided exogenously was incorporated into restricted groups of cellular amino acids. In addition, the enzymes 2-oxoglutarate dehydrogenase or 2-oxoglutarate decarboxylase are missing from the obligate autotrophs that were studied, and activities of malic enzyme and succinate dehydrogenase had extremely low levels.

The authors concluded that the tricarboxylic acid cycle in these organisms is blocked at the level of 2-oxoglutarate oxidation [PMID 4963789]. A later study showed that while most cyanobacteria do posses the enzymes required for a full TCA cycle (see TCA cycle IV (2-oxoglutarate decarboxylase)), cyanobacteria of the Prochlorococcus and marine Synechococcus genera lack 2-oxoglutarate decarboxylase and thus are likely to operate the pathway described here [Zhang11c].

Steps:
1. phosphoenolpyruvate + hydrogencarbonate => phosphate + oxaloacetate (EC 4.1.1.31; PEPCARBOX-RXN)
   enzyme: phosphoenolpyruvate carboxylase, gene not recorded
   enzyme: phosphoenolpyruvate carboxylase [Arabidopsis thaliana], encoded by PPC3 (At3g14940); located in cytosol
   enzyme: phosphoenolpyruvate carboxylase, gene not recorded; cofactors: Mg2+; activated by β-D-glucose 6-phosphate (allosteric), glycine (allosteric); inhibited by (S)-malate (allosteric), L-aspartate (allosteric)
   enzyme: phosphoenolpyruvate carboxylase [Methanothermobacter thermautotrophicus], encoded by ppcA (MTH_943); activated by Mg2+ (allosteric); inhibited by GTP, L-aspartate, ATP, potassium chloride, sodium chloride, ADP
   enzyme: phosphoenolpyruvate carboxylase [Methylobacterium extorquens], encoded by ppcA (MexAM1_META1p1732)
   enzyme: phosphoenolpyruvate carboxylase, gene not recorded; activated by phosphate
   enzyme: phosphoenolpyruvate carboxylase [Escherichia coli], encoded by ppc (b3956); cofactors: Mg2+; activated by dioxane, acetyl-CoA (allosteric), β-D-fructose 1,6-bisphosphate (allosteric), GTP (allosteric), CDP, CMP, an alcohol; inhibited by L-aspartate (allosteric), (S)-malate (allosteric), (RS)-phosphomalate, phospholactate (competitive); located in cytosol
   enzyme: phosphoenolpyruvate carboxylase [Zea mays], encoded by pep1; located in cytoplasm
2. acetyl-CoA + H2O + oxaloacetate => citrate + coenzyme A + H+ (EC 2.3.3.3, 2.3.3.16, 2.3.3.1; CITSYN-RXN)
   enzyme: citrate synthase [Escherichia coli], encoded by gltA (b0720); activated by acetyl-CoA (allosteric), K+, ADP-D-ribose; inhibited by 2-oxoglutarate (allosteric), adenosine 3'-monophosphate (competitive), carboxymethyl-CoA, NADH (allosteric), propanoyl-CoA; located in cytosol
   enzyme: citrate synthase, gene not recorded
   enzyme: citrate synthase [Mycobacterium tuberculosis], encoded by gltA2 (Rv0896)
   enzyme: citrate synthase [Daucus carota], encoded by CS (O80433); located in mitochondrion
   enzyme: citrate synthase [Acetobacter aceti], encoded by aarA (P20901)
   enzyme: citrate synthase [Saccharomyces cerevisiae], encoded by CIT3 (YPR001W)
   enzyme: citrate synthase [Helicobacter pylori], encoded by gltA (HP_0026)
   enzyme: citrate synthase [Escherichia coli], encoded by prpC (b0333); located in cytosol
   enzyme: citrate synthase [Haloarcula marismortui], encoded by citZ (Q5UZI9)
   enzyme: citrate synthase [Homo sapiens], encoded by CS (O75390)
   enzyme: citrate synthase [Arabidopsis thaliana], encoded by CSY4 (At2g44350); located in mitochondrion
3. citrate <=> cis-aconitate + H2O (EC 4.2.1.3; ACONITATEDEHYDR-RXN)
   enzyme: citrate dehydratase [Homo sapiens], encoded by ACO2 (Q99798); located in mitochondrial lumen
   enzyme: aconitase [Aspergillus terreus], encoded by Aco (O74699); located in mitochondrial lumen
   enzyme: aconitate hydratase [Salmonella enterica], encoded by acnB (STM0158), acnA (STM1712)
   enzyme: citrate hydro-lyase [Escherichia coli], encoded by acnB (b0118); cofactors: a [4Fe-4S] iron-sulfur cluster; located in cytosol
   enzyme: citrate hydro-lyase (cis-aconitate-forming), gene not recorded (protein aconitase)
   enzyme: Cytoplasmic aconitate hydratase [Homo sapiens], encoded by ACO1 (P21399); located in cytosol
   enzyme: aconitase [Arabidopsis thaliana], encoded by ACO1 (At4g35830)
   enzyme: citrate hydro-lyase (cis-aconitate-forming) [Mycobacterium tuberculosis], encoded by acn (Rv1475c)
   enzyme: aconitate hydratase [Saccharomyces cerevisiae], encoded by ACO1 (YLR304C)
   enzyme: citrate hydro-lyase (cis-aconitate-forming) [Escherichia coli], encoded by acnA (b1276); cofactors: a [4Fe-4S] iron-sulfur cluster; located in cytosol
4. cis-aconitate + H2O <=> D-threo-isocitrate (EC 4.2.1.3; ACONITATEHYDR-RXN)
   enzyme: D-threo-isocitrate hydro-lyase (cis-aconitate-forming) [Mycobacterium tuberculosis], encoded by acn (Rv1475c)
   enzyme: D-threo-isocitrate hydro-lyase (cis-aconitate-forming) [Escherichia coli], encoded by acnA (b1276); cofactors: a [4Fe-4S] iron-sulfur cluster; located in cytosol
   enzyme: aconitate hydratase [Saccharomyces cerevisiae], encoded by ACO1 (YLR304C)
   enzyme: D-threo-isocitrate hydro-lyase [Escherichia coli], encoded by acnB (b0118); cofactors: a [4Fe-4S] iron-sulfur cluster; located in cytosol
   enzyme: aconitase [Arabidopsis thaliana], encoded by ACO1 (At4g35830)
   enzyme: aconitate hydratase [Homo sapiens], encoded by ACO1 (P21399); located in cytosol
   enzyme: D-threo-isocitrate hydro-lyase (cis-aconitate-forming), gene not recorded (protein aconitase)
   enzyme: aconitate hydratase [Homo sapiens], encoded by ACO2 (Q99798); located in mitochondrial lumen
5. D-threo-isocitrate + NADP+ <=> 2-oxoglutarate + CO2 + NADPH (EC 1.1.1.42; ISOCITDEH-RXN)
   enzyme: NADP+-dependent isocitrate dehydrogenase [Arabidopsis thaliana], encoded by cICDH (At1g65930)
   enzyme: isocitrate dehydrogenase [Homo sapiens], encoded by IDH2 (P48735), IDH1 (O75874)
   enzyme: isocitrate dehydrogenase [Azotobacter vinelandii], encoded by icd (P16100)
   enzyme: isocitrate dehydrogenase [Haloarcula marismortui], encoded by icd (Q5UXA4)
   enzyme: isocitrate dehydrogenase [Helicobacter pylori], encoded by icd (B2ZP83)
   enzyme: isocitrate dehydrogenase [Escherichia coli], encoded by icd (b1136); cofactors: Mn2+; inhibited by 3-oxalomalate (competitive), oxaloacetate (competitive), glyoxylate (competitive), phenylglyoxal, phosphoenolpyruvate (allosteric); located in cytosol
   enzyme: NADP-dependent isocitrate dehydrogenase [Saccharomyces cerevisiae], encoded by IDP2 (YLR174W); inhibited by 2-oxoglutarate (competitive)
   enzyme: isocitrate dehydrogenase [Mycobacterium tuberculosis], encoded by icd1 (Rv3339c); cofactors: Zn2+, Mg2+
   enzyme: isocitrate dehydrogenase [Chlorobium limicola], encoded by idh (Q8L0X8); cofactors: NADPH; inhibited by oxaloacetate (competitive)
6. an electron-transfer quinol [out] + oxaloacetate <=> an electron-transfer quinone [out] + (S)-malate (EC 1.1.5.4; MALATE-DEHYDROGENASE-ACCEPTOR-RXN)
   enzyme: malate:quinone oxidoreductase [Escherichia coli], encoded by mqo (b2210); cofactors: FAD; activated by 1-(3-sn-phosphatidyl)-sn-glycerol 3-phosphate, asolectin, an L-1-phosphatidyl-sn-glycerol, a cardiolipin; inhibited by NAD+ (competitive), ATP (competitive), AMP (competitive), ADP (competitive); located in cytosol, inner membrane (sensu Gram-negative Bacteria)
   follows step 1
7. (S)-malate <=> fumarate + H2O (EC 4.2.1.2; FUMHYDR-RXN)
   enzyme: fumarase [Helicobacter pylori], encoded by fumC (HP_1325)
   enzyme: fumarase B [Escherichia coli], encoded by fumB (b4122); inhibited by superoxide
   enzyme: fumarase [Escherichia coli], encoded by fumD (b1675), fumE (b2929); located in cytosol
   enzyme: fumarase, gene not recorded
   enzyme: fumarase [Arabidopsis thaliana], encoded by FUM2 (At5g50950); located in cytosol
   enzyme: fumarase [Ascaris suum], encoded by AY296131 (Q7Z1D9); inhibited by NAD+ (competitive), meso-tartrate (competitive), ATP (competitive)
   enzyme: fumarate hydratase [Homo sapiens], encoded by FH (P07954)
   enzyme: fumarase C [Escherichia coli], encoded by fumC (b1611); inhibited by citrate (competitive), tungstate (competitive); located in cytosol
   enzyme: fumarate hydratase, gene not recorded
   enzyme: fumarase A [Escherichia coli], encoded by fumA (b1612); cofactors: a [4Fe-4S] iron-sulfur cluster; inhibited by superoxide, 2-hydroxy-3-nitropropionate, Ag+, Cd2+, Zn2+, Hg2+
   enzyme: fumarase [Mycobacterium tuberculosis], encoded by fumC (Rv1098c)
8. an electron-transfer quinol [out] + fumarate <=> an electron-transfer quinone [out] + succinate (EC 1.3.5.1; RXN-14971)
   enzyme: succinate dehydrogenase (quinone) [Saccharomyces cerevisiae], encoded by SDH4 (YDR178W) + SDH3 (YKL141W) + SDH1 (YKL148C) + SDH2 (YLL041C)
   enzyme: succinate dehydrogenase [Mycobacterium tuberculosis], encoded by sdhA (O53370); located in membrane
   enzyme: succinate dehydrogenase [Arabidopsis thaliana], encoded by SDH1 (At5g66760) + SDH2 (At5g40650) + SDH3-1 (At5g09600) + SDH4 (At2g46505) + SDH5 (At1g47420) + SDH6 (At1g08480) + SDH7-2 (At3g47833) + SDH8 (At2g46390); activated by ATP, an ubiquinol; inhibited by oxaloacetate, thenoyl trifluoro acetone

Genes (44): PPC3, ppcA, ppc, pep1, gltA, gltA2, CS, aarA, CIT3, prpC, citZ, CSY4, ACO2, Aco, acnB, ACO1, acn, acnA, cICDH, IDH2, icd, IDH1, IDP2, icd1, idh, mqo, fumC, fumB, fumD, FUM2, AY296131, FH, fumE, fumA, SDH4, SDH3, SDH1, SDH2, sdhA, SDH3-1, SDH5, SDH6, SDH7-2, SDH8
